MNXR143827: UDP-glucose:sterol 3-O-beta-D-glucosyltransferase

Reaction: UDP (MNXM1102128) + brassicasterol 3-beta-D-glucoside (MNXM14611) + H(+) (MNXM1) = UDP-alpha-D-glucose (MNXM1364019) + brassicasterol (MNXM1370963)
Mass and charge balanced.
Compounds:
- UDP (MNXM1102128; chebi:58223), C9H11N2O12P2, charge -3, SMILES O=C1C=CN([C@@H]2O[C@H](COP(=O)([O-])OP(=O)([O-])[O-])[C@@H](O)[C@H]2O)C(=O)N1
- brassicasterol 3-beta-D-glucoside (MNXM14611; chebi:145041), C34H56O6, charge 0, SMILES CC(C)[C@@H](C)/C=C/[C@@H](C)[C@H]1CC[C@H]2[C@@H]3CC=C4C[C@@H](O[C@@H]5O[C@H](CO)[C@@H](O)[C@H](O)[C@H]5O)CC[C@]4(C)[C@H]3CC[C@]12C
- H(+) (MNXM1; mnx:PROTON), H, charge 1, SMILES [H+]
- UDP-alpha-D-glucose (MNXM1364019; chebi:58885), C15H22N2O17P2, charge -2, SMILES O=C1C=CN([C@@H]2O[C@H](COP(=O)([O-])OP(=O)([O-])O[C@H]3O[C@H](CO)[C@@H](O)[C@H](O)[C@H]3O)[C@@H](O)[C@H]2O)C(=O)N1
- brassicasterol (MNXM1370963; chebi:3168), C28H46O, charge 0, SMILES CC(C)[C@@H](C)/C=C/[C@@H](C)[C@H]1CC[C@H]2[C@@H]3CC=C4C[C@@H](O)CC[C@]4(C)[C@H]3CC[C@]12C
EC numbers: 2.4.1.173 (sterol 3beta-glucosyltransferase)

The same reaction in each source database:
- MetaCyc RXN-12125 (UDP-glucose:sterol 3-O-beta-D-glucosyltransferase): UDP-alpha-D-glucose + brassicasterol => UDP + brassicasterol 3-O-beta-D-glucoside + H+
- Rhea 61840: brassicasterol + UDP-alpha-D-glucose = brassicasterol 3-beta-D-glucoside + UDP + H(+)
- SABIO-RK 10335: UDPglucose + Brassicasterol = UDP + Brassicasterol 3beta-D-glucoside
- ModelSEED rxn22408 (UDP-glucose:sterol 3-O-beta-D-glucosyltransferase; RXN-12125.c): Brassicasterol + UDP-GLUCOSE = UDP + 3-O-beta-D-brassicasterol-glucoside
- ModelSEED rxn22410 (UDP-glucose:sterol 3-O-beta-D-glucosyltransferase; RXN-12125.e): Brassicasterol + UDP-GLUCOSE = UDP + 3-O-beta-D-brassicasterol-glucoside
- ModelSEED rxn28209 (UDP-glucose:sterol 3-O-beta-D-glucosyltransferase; RXN-12125.v): Brassicasterol + UDP-GLUCOSE = UDP + 3-O-beta-D-brassicasterol-glucoside
- ModelSEED rxn37105 (UDP-glucose:sterol 3-O-beta-D-glucosyltransferase; RXN-12125.c.metaexp.CPD-12575): UDP-glucose + Brassicasterol = UDP + 3-O-beta-D-brassicasterol-glucoside
- ModelSEED rxn37106 (UDP-glucose:sterol 3-O-beta-D-glucosyltransferase; RXN-12125.e.metaexp.CPD-12575): UDP-glucose + Brassicasterol = UDP + 3-O-beta-D-brassicasterol-glucoside
- ModelSEED rxn37711 (UDP-glucose:sterol 3-O-beta-D-glucosyltransferase; RXN-12125.v.araexp.CPD-12575): UDP-glucose + Brassicasterol = UDP + 3-O-beta-D-brassicasterol-glucoside
